Pentose phosphate pathway in Chromohalobacter israelensis (strain ATCC BAA-138 / DSM 3043 / CIP 106854 / NCIMB 13768 / 1H11) (Chromohalobacter salexigens)

Class: Carbohydrate degradation

Sub-pathway: D-glyceraldehyde 3-phosphate and beta-D-fructose 6-phosphate from D-ribose 5-phosphate and D-xylulose 5-phosphate (non-oxidative stage)
Step 2 of 3: Transaldolase, gene tal (Csal_0645), UniProt Q1QZV1, EC 2.2.1.2
  D-sedoheptulose 7-phosphate + D-glyceraldehyde 3-phosphate = D-erythrose 4-phosphate + beta-D-fructose 6-phosphate [RHEA:17053]
  Location: Cytoplasm
  Function: Transaldolase involved in the non-oxidative phase in the pentose phosphate pathway. Catalyzes the reversible conversion of sedoheptulose-7-phosphate and D-glyceraldehyde 3-phosphate into erythrose-4-phosphate and beta-D-fructose 6-phosphate. Transaldolase is important for the balance of metabolites in the pentose-phosphate pathway.
  Evidence for the pathway: by sequence model
